# Neurodevelopmental disorder with cerebellar atrophy and motor dysfunction
KEGG disease H02987
Category: Congenital malformation

Neurodevelopmental disorder with cerebellar atrophy and motor dysfunction (NEDCAM) is a novel autosomal recessive disorder characterized by developmental delay, hypotonia, and cerebellar ataxia. It has been reported that mutations in GEMIN5 cause this disease. GEMIN5, an RNA-binding protein is essential for assembly of the survival motor neuron (SMN) protein complex and facilitates the formation of small nuclear ribonucleoproteins, the building blocks of spliceosomes.

Genes:
- GEMIN5 (gem nuclear organelle associated protein 5)

Networks:
- Spliceosome (nt06547)

Classification:
- Human diseases in ICD-11 classification > 20 Developmental anomalies > LD90  Conditions with disorders of intellectual development as a relevant clinical feature
- Pathway-based classification of diseases > Replication, repair and transcription > nt06547  Spliceosome

Cross-references:
- ICD-11: LD90.Y
- OMIM: 619333

References:
- Kour S et al. Loss of function mutations in GEMIN5 cause a neurodevelopmental disorder. Nat Commun 12:2558 (2021) doi:10.1038/s41467-021-22627-w
- Nelson CH and Pandey UB. Function and dysfunction of GEMIN5: understanding a novel neurodevelopmental disorder. Neural Regen Res 19:2377-2386 (2024) doi:10.4103/NRR.NRR-D-23-01614
